Pathway figure: Mating pheromone signaling pathway in S
Paper: Reconstruction of the kinetochore: a prelude to meiosis. Haruhiko Asakawa, et al. Cell Div. 2007;2:17-17. PMC1899494, F4
Text mining of the figure suggests these Homo sapiens genes: MAPK11, MAPK8, MAPK3, MAPK1, MAPK9, MAPK13, TF, MAPK14, MAP2K5, MAP2K4, MAP2K7, MAP2K3, MAPK12, MAP2K6, MAPK10

Caption: Mating pheromone signaling pathway in S. pombe. (A) MAP kinase cascade of the S. pombe mating pheromone signaling pathway consists of Byr2 (MAPKKK), Byr1 (MAPKK), and Spk1 (MAPK). Spk1 phosphorylates and activates downstream transcription factor, Ste11. (B) Induction of meiosis by activation of the pheromone-responsive MAPK cascade. Expression of a mutant version of Byr1 (an analog form of the activated Byr1, in which serine at residue 214 and threonine at residue 218 are substituted to aspartic acids) can induce meiosis ectopically via activation of Spk1. Expression of a truncated version of Byr2 (residue 340–659) lacking the N-terminal regulatory domain can also activate downstream Byr1 and induce meiosis.
